Gm16364, IGF2BP2 mouse PMID:34750570
Organism: Mus musculus
Type: Gene Ontology causal activity model

Activities:
1. activity of Gm16364 [mutant phenotype: PMID 34750570]
   is causally upstream of or within step 2 (peroxisome proliferator activated receptor signaling pathway) [mutant phenotype: PMID 34750570]
2. peroxisome proliferator activated receptor signaling pathway
   occurs in: liver [PMID 34750570]
3. activity of Gm16364 [mutant phenotype: PMID 34750570]
   is causally upstream of or within response to nutrient [mutant phenotype: PMID 34750570]
4. activity of Gm16364 [direct assay: PMID 34750570]
   is causally upstream of or within smoothened signaling pathway [direct assay: PMID 34750570]
5. activity of Gm16364 [mutant phenotype: PMID 34750570]
   is causally upstream of or within liver development [mutant phenotype: PMID 34750570]
6. activity of Gm16364 [mutant phenotype: PMID 34750570]
   is causally upstream of or within step 7 (lipid metabolic process) [mutant phenotype: PMID 34750570]
7. lipid metabolic process
   occurs in: liver [PMID 34750570]
8. RNA binding, enabled by Igf2bp2 [direct assay: PMID 34750570]
   input: Gm16364 [PMID 34750570]
9. protein binding, enabled by Gm16364 [physical interaction: PMID 34750570]

Gene products: Gm16364, Igf2bp2